Reaction: H2O + Trimethylamine + Electron-transferring flavoprotein <-> Formaldehyde + Dimethylamine + Reduced electron-transferring flavoprotein (SABIO-RK)